3-(indol-3-yl)pyruvate:ferredoxin oxidoreductase (decarboxylating,CoA-indole-acetylating)
KEGG reaction R07161

Equation:
Indolepyruvate + CoA + Oxidized ferredoxin <=> S-2-(Indol-3-yl)acetyl-CoA + CO2 + Reduced ferredoxin

Compounds:
CoA (C00010, C21H36N7O16P3S)
CO2 (C00011, CO2)
Reduced ferredoxin (C00138)
Oxidized ferredoxin (C00139)
Indolepyruvate (C00331, C11H9NO3)
S-2-(Indol-3-yl)acetyl-CoA (C15489, C31H43N8O17P3S)

Substrate-product pairs:
CoA / S-2-(Indol-3-yl)acetyl-CoA (RC00004)

Enzymes:
indolepyruvate ferredoxin oxidoreductase (EC 1.2.7.8)

Cross-references:
RHEA: 12648
